Candidate Homo sapiens genes, from OCR of the figure and alias matching: SRD5A1, CYP17A1, AKR1C3, HSD17B2

Caption: Alternative DHT biosynthesis pathway. Several steps in steroid synthesis shown by multiple arrows
Paper: Clinical Application of Steroid Profiles and Their Interpretation in Adrenal Disorders. Indra Ramasamy, et al. Diagnostics (Basel). 2026 Feb;16(3). PMC12896859, F4
Pathway figure: Alternative DHT biosynthesis pathway
